Organism: Homo sapiens
Assembly: Heterotetramer

Components:
1. IGHG2 (Immunoglobulin heavy constant gamma 2, UniProt P01859), 2 copies
2. UniProt P0CG05, 2 copies

Reactome: R-HSA-182629
Evidence: biological system reconstruction evidence based on inference from background scientific knowledge used in manual assertion (ECO:0005547)
References: PMID 20176268

Complex: IgG2 - Ig lambda 2 immunoglobulin complex, constant regions
Complex Portal accession: CPX-6939
Also called: IgG antibody complex

Membrane-bound or secreted glycoprotein produced by B lymphocytes. In the recognition phase of humoral immunity, the membrane-bound immunoglobulins serve as receptors which, upon binding of a specific antigen, trigger the clonal expansion and differentiation of B lymphocytes into immunoglobulin-secreting plasma cells. Secreted immunoglobulins (also known as antibodies) mediate the effector phase of humoral immunity, which results in the elimination of bound antigens. IgG occurs predominantly in secreted form and is responsible for longlasting humoral immunity.

Properties: Immunoglobulins consist of two heavy (H) and two light (L) chain subunits. All subunits both contain extracellular constant and variable domains; the variable domains are omitted from this entry as they are unique to each B cell. The antigen binding site is formed by three regions of sequence variability (the complementarity determining regions, or CDRs) of one heavy chain pairing with the three CDRs of its associated light chain. The variable domains are assembled by a process called V-(D)-J rearrangement and can then be subjected to somatic hypermutations which, after exposure to antigen and selection, allow affinity maturation for a particular antigen. Thus, each immunoglobulin has two antigen binding sites with remarkable affinity for a specific antigen.

Gene Ontology: plasma membrane (GO:0005886); adaptive immune response (GO:0002250); antigen binding (GO:0003823); immunoglobulin receptor binding (GO:0034987); IgG immunoglobulin complex (GO:0071735); B cell receptor signaling pathway (GO:0050853); extracellular space (GO:0005615)